a lipid IVA (cpd44658) in ModelSEED biochemistry

formula C28H42N2O23P2R4, charge -4; SMILES *C[C@@H](O)CC(=O)N[C@H]1[C@H](OC[C@H]2O[C@H](OP(=O)([O-])[O-])[C@H](NC(=O)C[C@H](O)C*)[C@@H](OC(=O)C[C@H](O)C*)[C@@H]2O)O[C@H](CO)[C@@H](OP(=O)([O-])[O-])[C@@H]1OC(=O)C[C@H](O)C*

Synonyms: 2-deoxy-2-{[(3R)-3-hydroxyacyl]amino}-3-O-[(3R)-3-hydroxyacyl]-4-O-phospho-beta-D-glucopyranosyl-(1->6)-2-deoxy-3-O-[(3R)-3-hydroxyacyl]-2-{[(3R)-3-hydroxyacyl]amino}-1-O-phospho-alpha-D-glucopyranose; lipid IVA

MetaCyc Lipid-IVA

Formed in:
- ATP + a lipid A disaccharide <=> ADP + H+ + a lipid IVA (rxn60209)
Consumed in:
- CMP-KDO + a lipid IVA <=> CMP + H+ (rxn57260)